Caption: The core metabolic pathway of flavonol
Paper: Safflower CtFLS1-Induced Drought Tolerance by Stimulating the Accumulation of Flavonols and Anthocyanins in Arabidopsis thaliana. Xintong Ma, et al. Int J Mol Sci. 2024 May;25(10). PMC11122397, F1
Pathway figure: Safflower CtFLS1-Induced Drought Tolerance by Stimulating the Accumulation of Flavonols and Anthocyanins in Arabidopsis thaliana
